# casein kinase 2, alpha prime polypeptide subunit
Class: enzyme
Family: Casein kinase 2 (CK2) family
Genes: human CSNK2A2; mouse Csnk2a2; rat Csnk2a2

Ligands:
compound 2c [PMID: 22115617] (inhibitor, inhibition; pKi 7.7; human; PMID 22115617)
silmitasertib (inhibitor, inhibition; pIC50 9.0; human; PMID 21174434)